Causal activity model. Organism: Mus musculus.

1. activity of Wdr72 [mutant phenotype: PMID 35181734]
   occurs in: ameloblast [PMID 35181734]
   is causally upstream of or within endocytosis [mutant phenotype: PMID 35181734]

2. activity of Wdr72 [mutant phenotype: PMID 35181734]
   occurs in: ameloblast [PMID 35181734]
   is causally upstream of or within vesicle-mediated transport [mutant phenotype: PMID 35181734]

3. activity of Wdr72 [mutant phenotype: PMID 35181734]
   occurs in: ameloblast [PMID 35181734]
   is causally upstream of or within microtubule polymerization [mutant phenotype: PMID 35181734]

4. activity of Wdr72 [mutant phenotype: PMID 35181734]
   occurs in: ameloblast [PMID 35181734]
   is causally upstream of or within gene expression [mutant phenotype: PMID 35181734]

5. activity of Wdr72 [mutant phenotype: PMID 35181734]
   occurs in: ameloblast [PMID 35181734]
   is causally upstream of or within extracellular matrix organization [mutant phenotype: PMID 35181734]

6. activity of Wdr72 [mutant phenotype: PMID 35181734]
   occurs in: ameloblast [PMID 35181734]
   is causally upstream of or within phosphatidylinositol 3-kinase/protein kinase B signal transduction [mutant phenotype: PMID 35181734]

7. activity of Wdr72 [mutant phenotype: PMID 35181734]
   occurs in: ameloblast [PMID 35181734]
   is causally upstream of or within ruffle organization [mutant phenotype: PMID 35181734]

8. activity of Wdr72 [mutant phenotype: PMID 35181734]
   occurs in: ameloblast [PMID 35181734]
   is causally upstream of or within vesicle organization [mutant phenotype: PMID 35181734]

9. activity of Wdr72 [mutant phenotype: PMID 35181734]
   occurs in: ameloblast [PMID 35181734]
   is causally upstream of or within protein import [mutant phenotype: PMID 35181734]

10. activity of Wdr72 [mutant phenotype: PMID 35181734]
   occurs in: ameloblast [PMID 35181734]
   is causally upstream of or within tubulin complex assembly [mutant phenotype: PMID 35181734]

11. activity of Wdr72 [mutant phenotype: PMID 35181734]
   occurs in: ameloblast [PMID 35181734]
   is causally upstream of or within intracellular protein localization [mutant phenotype: PMID 35181734]

12. activity of Wdr72 [mutant phenotype: PMID 35181734]
   is causally upstream of or within regulation of pH [mutant phenotype: PMID 35181734]

13. activity of Wdr72 [mutant phenotype: PMID 35181734]
   is causally upstream of or within ameloblast differentiation [mutant phenotype: PMID 35181734]

Gene products: Wdr72

Model: Wdr72 mouse PMID:35181734